Organism: Mesorhizobium japonicum (strain LMG 29417 / CECT 9101 / MAFF 303099) (Mesorhizobium loti (strain MAFF 303099))

Regulator: HTH-type transcriptional regulator BetI, gene betI (mll7613), UniProt Q985M2
  Function: Repressor involved in the biosynthesis of the osmoprotectant glycine betaine. It represses transcription of the choline transporter BetT and the genes of BetAB involved in the synthesis of glycine betaine (By similarity).

Sub-pathway: betaine aldehyde from choline (cytochrome c reductase route)
Step 1 of 1: Oxygen-dependent choline dehydrogenase, gene betA (mll7609), UniProt Q985M5, EC 1.1.99.1, 1.2.1.8
  choline + A = betaine aldehyde + AH2 [RHEA:17433]
  betaine aldehyde + NAD(+) + H2O = glycine betaine + NADH + 2 H(+) [RHEA:15305]
  Cofactors: FAD
  Function: Involved in the biosynthesis of the osmoprotectant glycine betaine. Catalyzes the oxidation of choline to betaine aldehyde and betaine aldehyde to glycine betaine at the same rate.
  Evidence for the pathway: by sequence model

Sub-pathway: betaine from betaine aldehyde
Step 1 of 1: Betaine aldehyde dehydrogenase, gene betB (mll7608), UniProt Q985M6, EC 1.2.1.8
  betaine aldehyde + NAD(+) + H2O => glycine betaine + NADH + 2 H(+) [RHEA:15305]
  Cofactors: K(+)
  Function: Involved in the biosynthesis of the osmoprotectant glycine betaine. Catalyzes the irreversible oxidation of betaine aldehyde to the corresponding acid.
  Evidence for the pathway: by sequence model

Pathway: betaine biosynthesis via choline pathway (amine and polyamine biosynthesis) in Mesorhizobium japonicum (strain LMG 29417 / CECT 9101 / MAFF 303099) (Mesorhizobium loti (strain MAFF 303099)).
